Organism: Rhodopseudomonas palustris (strain TIE-1)

Sub-pathway: (S)-tetrahydrodipicolinate from L-aspartate
Step 4 of 4: 4-hydroxy-tetrahydrodipicolinate reductase, gene dapB (Rpal_0342), UniProt B3Q978, EC 1.17.1.8
  (S)-2,3,4,5-tetrahydrodipicolinate + NAD(+) + H2O = (2S,4S)-4-hydroxy-2,3,4,5-tetrahydrodipicolinate + NADH + H(+) [RHEA:35323]
  (S)-2,3,4,5-tetrahydrodipicolinate + NADP(+) + H2O = (2S,4S)-4-hydroxy-2,3,4,5-tetrahydrodipicolinate + NADPH + H(+) [RHEA:35331]
  Location: Cytoplasm
  Evidence for the pathway: by sequence model

Sub-pathway: LL-2,6-diaminopimelate from (S)-tetrahydrodipicolinate (succinylase route)
Step 1 of 3: 2,3,4,5-tetrahydropyridine-2,6-dicarboxylate N-succinyltransferase, gene dapD (Rpal_0630), UniProt B3QCH6, EC 2.3.1.117
  (S)-2,3,4,5-tetrahydrodipicolinate + succinyl-CoA + H2O = (S)-2-succinylamino-6-oxoheptanedioate + CoA [RHEA:17325]
  Location: Cytoplasm
  Evidence for the pathway: by sequence model
Step 3 of 3: Succinyl-diaminopimelate desuccinylase, gene dapE (Rpal_0628), UniProt B3QCH4, EC 3.5.1.18
  N-succinyl-(2S,6S)-2,6-diaminopimelate + H2O = (2S,6S)-2,6-diaminopimelate + succinate [RHEA:22608]
  Cofactors: Zn(2+), Co(2+)
  Function: Catalyzes the hydrolysis of N-succinyl-L,L-diaminopimelic acid (SDAP), forming succinate and LL-2,6-diaminopimelate (DAP), an intermediate involved in the bacterial biosynthesis of lysine and meso-diaminopimelic acid, an essential component of bacterial cell walls.
  Evidence for the pathway: by sequence model

Sub-pathway: DL-2,6-diaminopimelate from LL-2,6-diaminopimelate
Step 1 of 1: Diaminopimelate epimerase, gene dapF (Rpal_0251), UniProt B3Q862, EC 5.1.1.7
  (2S,6S)-2,6-diaminopimelate = meso-2,6-diaminopimelate [RHEA:15393]
  Location: Cytoplasm
  Evidence for the pathway: by sequence model

Pathway: L-lysine biosynthesis via DAP pathway (amino-acid biosynthesis) in Rhodopseudomonas palustris (strain TIE-1).
